hypothetical protein (PA1478); also called helD; cycX; ccmD; pfcyt2

Organism: Pseudomonas aeruginosa PAO1
Location: Cytoplasmic Membrane
General function: cytochrome complex assembly, heme transport